Pathway figure: Hyperpolarized 13C Magnetic Resonance Imaging of Fumarate Metabolism by Parahydrogen‐induced Polarization: A Proof‐of‐Concept in vivo Study
Paper: PMC8251594
